5-Aminosalicylate
KEGG compound C07138
Also called: 5-Amino-2-hydroxybenzoate

[Properties]
* Formula: C7H7NO3
* Exact mass: 153.0426
* Mol weight: 153.14

[Reactions]
* 5-Aminosalicylate + Oxygen <=> (2Z,4E)-4-Amino-6-oxohepta-2,4-dienedioate (R12147, EC 1.13.11.86)

[Comment]
* Same as: D00377

[Cross-references]
* CAS: 89-57-6
* PubChem: 9347
